Organism: Homo sapiens
Source: miRTarBase
Content: experimentally tested microRNA to target interactions; genes are those of the organism named

Repressed targets with strong evidence (2):
- MECP2 (methyl-CpG binding protein 2): Luciferase reporter assay, Western blotting, Microarray, qRT-PCR; PMID 33251277
- EIF5A2 (eukaryotic translation initiation factor 5A2): Luciferase reporter assay (site UUGCUUUUAACUUUGCCCCCAAC); PMID 36290289

Weak evidence from HITS-CLIP, PMID 19536157 (3):
HSD11B1L, SH3PXD2A, TAOK1

Weak evidence from HITS-CLIP, PMID 23313552 (4):
CHST6, MEAF6, MINK1, TBXA2R

Weak evidence from HITS-CLIP, PMID 23824327 (13):
- FAM151B (family with sequence similarity 151 member B)
- FNBP1 (formin binding protein 1)
- NMNAT2 (nicotinamide nucleotide adenylyltransferase 2)
- P3H2 (prolyl 3-hydroxylase 2)
- CNBP (CCHC-type zinc finger nucleic acid binding protein)
- CD40LG (CD40 ligand)
- POMGNT1 (protein O-linked mannose N-acetylglucosaminyltransferase 1 (beta 1,2-))
- CLPB (ClpB family mitochondrial disaggregase)
- CCNF (cyclin F)
- RSRC1 (arginine and serine rich coiled-coil 1)
- ARPC1B (actin related protein 2/3 complex subunit 1B)
- PHF7 (PHD finger protein 7)
- HOXB5 (homeobox B5)

Weak evidence from HITS-CLIP, PMID 28735896 (1):
- ETV3 (ETS variant transcription factor 3)

Weak evidence from PAR-CLIP, PMID 20371350 (9):
CCDC71L CDADC1 COL1A2 HNRNPAB LPCAT3 PRELP RAP1GAP2 RPP25 VPS37D

Weak evidence from PAR-CLIP, PMID 21572407 (1):
ORMDL3

Weak evidence from PAR-CLIP, PMID 22012620 (1):
AR

Weak evidence from PAR-CLIP, PMID 22100165 (2):
HOXD9, WNT9B

Weak evidence from PAR-CLIP, PMID 22291592 (1):
- PADI1 (peptidyl arginine deiminase 1)

Weak evidence from PAR-CLIP, PMID 23446348 (5):
DIRAS2, MAP7D1, ZFP30, BAG5, GDI1

Weak evidence from PAR-CLIP, PMID 23592263 (80):
- PEDS1 (plasmanylethanolamine desaturase 1)
- SF3B3 (splicing factor 3b subunit 3)
- PLEKHA3 (pleckstrin homology domain containing A3)
- ABCC6 (ATP binding cassette subfamily C member 6)
- CLIP2 (CAP-Gly domain containing linker protein 2)
- LRRC58 (leucine rich repeat containing 58)
- CALR (calreticulin)
- RHOXF2B (Rhox homeobox family member 2B)
- SLC35H1 (solute carrier family 35 member H1)
- PRRC2B (proline rich coiled-coil 2B)
- BRPF1 (bromodomain and PHD finger containing 1)
- DDA1 (DET1 and DDB1 associated 1)
- DDX6 (DEAD-box helicase 6)
- KLHL28 (kelch like family member 28)
- PRP4K (pre-mRNA processing factor kinase PRP4K)
- HACD2 (3-hydroxyacyl-CoA dehydratase 2)
- PGPEP1 (pyroglutamyl-peptidase I)
- GRWD1 (glutamate rich WD repeat containing 1)
- ILK (integrin linked kinase)
- POTEM (POTE ankyrin domain family member M)
- DLGAP3 (DLG associated protein 3)
- NAA50 (N-alpha-acetyltransferase 50, NatE catalytic subunit)
- RTBDN (retbindin)
- C19orf47 (chromosome 19 open reading frame 47)
- RPS6KA4 (ribosomal protein S6 kinase A4)
- RREB1 (ras responsive element binding protein 1)
- B3GALNT2 (beta-1,3-N-acetylgalactosaminyltransferase 2)
- PEDS1-UBE2V1 (PEDS1-UBE2V1 readthrough)
- MEN1 (menin 1)
- STK38 (serine/threonine kinase 38)
- CAMK2A (calcium/calmodulin dependent protein kinase II alpha)
- NDOR1 (NADPH dependent diflavin oxidoreductase 1)
- SLC47A1 (solute carrier family 47 member 1)
- PKM (pyruvate kinase M1/2)
- SUV39H1 (SUV39H1 histone lysine methyltransferase)
- METTL6 (methyltransferase 6, tRNA N3-cytidine)
- PIEZO1 (piezo type mechanosensitive ion channel component 1 (Er blood group))
- GRINA (glutamate ionotropic receptor NMDA type subunit associated protein 1)
- RICTOR (RPTOR independent companion of MTOR complex 2)
- RGP1 (RGP1 partner of RAB6A GEF complex)
- SIX3 (SIX homeobox 3)
- UBALD1 (UBA like domain containing 1)
- CCDC6 (coiled-coil domain containing 6)
- SUMO1 (small ubiquitin like modifier 1)
- ARIH1 (ariadne RBR E3 ubiquitin protein ligase 1)
- THSD4 (thrombospondin type 1 domain containing 4)
- SERBP1 (SERPINE1 mRNA binding protein 1)
- ACTB (actin beta)
- RAB15 (RAB15, member RAS oncogene family)
- FOSL1 (FOS like 1, AP-1 transcription factor subunit)
- MEX3A (mex-3 RNA binding family member A)
- KMT2D (lysine methyltransferase 2D)
- AGO2 (argonaute RISC catalytic component 2)
- GATAD2A (GATA zinc finger domain containing 2A)
- CITED4 (Cbp/p300 interacting transactivator with ED-rich tail 4)
- PIN1 (peptidylprolyl cis/trans isomerase, NIMA-interacting 1)
- EFNA3 (ephrin A3)
- POTEG (POTE ankyrin domain family member G)
- STEAP3 (STEAP3 metalloreductase)
- SETD1B (SET domain containing 1B, histone lysine methyltransferase)
- UBE2V1 (ubiquitin conjugating enzyme E2 V1)
- VSIR (V-set immunoregulatory receptor)
- NACC1 (nucleus accumbens associated 1)
- POLD3 (DNA polymerase delta 3, accessory subunit)
- UBE2N (ubiquitin conjugating enzyme E2 N)
- ANK1 (ankyrin 1)
- SPATA6 (spermatogenesis associated 6)
- ANKRD13B (ankyrin repeat domain 13B)
- SLC4A2 (solute carrier family 4 member 2)
- CALML3 (calmodulin like 3)
- DYRK2 (dual specificity tyrosine phosphorylation regulated kinase 2)
- PKNOX2 (PBX/knotted 1 homeobox 2)
- PTPRF (protein tyrosine phosphatase receptor type F)
- STMN3 (stathmin 3)
- STOML3 (stomatin like 3)
- RCE1 (Ras converting CAAX endopeptidase 1)
- MYL12A (myosin light chain 12A)
- NKAPD1 (NKAP domain containing 1)
- FN3K (fructosamine 3 kinase)
- IGF1R (insulin like growth factor 1 receptor)

Weak evidence from PAR-CLIP, PMID 24398324 (3):
- PHLDA3 (pleckstrin homology like domain family A member 3)
- RAB11FIP4 (RAB11 family interacting protein 4)
- SLC10A7 (solute carrier family 10 member 7)

Weak evidence from PAR-CLIP, PMID 26701625 (33):
- UBE2Z (ubiquitin conjugating enzyme E2 Z)
- UBL5 (ubiquitin like 5)
- ARHGDIA (Rho GDP dissociation inhibitor alpha)
- ASB16 (ankyrin repeat and SOCS box containing 16)
- NGFR (nerve growth factor receptor)
- SUSD6 (sushi domain containing 6)
- ARPP19 (cAMP regulated phosphoprotein 19)
- TMEM51 (transmembrane protein 51)
- AP2M1 (adaptor related protein complex 2 subunit mu 1)
- MYH14 (myosin heavy chain 14)
- SECISBP2L (SECIS binding protein 2 like)
- R3HDM4 (R3H domain containing 4)
- FBRS (fibrosin)
- SZRD1 (SUZ RNA binding domain containing 1)
- CLU (clusterin)
- SFN (stratifin)
- PSAP (prosaposin)
- FKBP8 (FKBP prolyl isomerase 8)
- CASTOR2 (cytosolic arginine sensor for mTORC1 subunit 2)
- PTPA (protein phosphatase 2 phosphatase activator)
- SENP2 (SUMO specific peptidase 2)
- ONECUT3 (one cut homeobox 3)
- ATPAF1 (ATP synthase mitochondrial F1 complex assembly factor 1)
- TMEM54 (transmembrane protein 54)
- ZFP36 (ZFP36 zinc finger CCCH-type)
- STK4 (serine/threonine kinase 4)
- KCNH2 (potassium voltage-gated channel subfamily H member 2)
- CPSF7 (cleavage and polyadenylation specific factor 7)
- DCXR (dicarbonyl and L-xylulose reductase)
- UBTF (upstream binding transcription factor)
- E2F4 (E2F transcription factor 4)
- NFIX (nuclear factor I X)
- PLEKHM1 (pleckstrin homology and RUN domain containing M1)

Weak evidence from PAR-CLIP, PMID 27292025 (5):
- TLN1 (talin 1)
- GSTO1 (glutathione S-transferase omega 1)
- TMEM184B (transmembrane protein 184B)
- PHB2 (prohibitin 2)
- ERCC1 (ERCC excision repair 1, endonuclease non-catalytic subunit)

microRNA: hsa-miR-1275
